Reaction class: O1a-O2a:*-C1y:C1y-C1y (part 3 of 3)
KEGG reaction class RC00049 (atom-type changes at the reaction centre, the different atoms and the matched atoms)

[Reactions]
- dTDP-L-rhamnose + N-Acetyl-alpha-D-glucosaminyl-diphospho-trans,octacis-decaprenol <=> dTDP + alpha-L-Rhamnopyranosyl-(1->3)-N-acetyl-alpha-D-glucosaminyl-diphospho-trans,octacis-decaprenol (R10175)
- UDP-N-acetyl-D-galactosamine + N,N'-Diacetyl-alpha-D-bacillosaminyldiphospho-tritrans,heptacis-undecaprenol <=> UDP + N-Acetyl-D-galactosaminyl-alpha-(1->3)-N,N'-diacetyl-alpha-D-bacillosaminyldiphospho-tritrans,heptacis-undecaprenol (R10188)
- UDP-D-xylose + Anthocyanidin 3-O-beta-D-glucoside <=> UDP + Anthocyanidin 3-O-beta-D-sambubioside (R10256)
- UDP-D-xylose + Cyanidin 3-O-galactoside <=> UDP + Cyanidin 3-O-(beta-D-xylosyl-(1->2)-beta-D-galactoside) (R10257)
- UDP-glucose + Anthocyanidin 3-O-beta-D-glucoside <=> UDP + Anthocyanidin 3-O-sophoroside (R10263)
- Pelargonidin 3-O-glucoside + UDP-D-xylose <=> Pelargonidin 3-O-beta-D-sambubioside + UDP (R10290)
- Cyanidin 3-O-glucoside + UDP-D-xylose <=> Cyanidin 3-O-beta-D-sambubioside + UDP (R10291)
- Delphinidin 3-O-glucoside + UDP-D-xylose <=> Delphinidin 3-O-beta-D-sambubioside + UDP (R10292)
- N-Acetyl-beta-D-mannosaminuronosyl-(1->4)-N-acetyl-alpha-D-glucosaminyl-diphospho-ditrans,octacis-undecaprenol + dTDP-4-acetamido-4,6-dideoxy-alpha-D-galactose <=> 4-Acetamido-4,6-dideoxy-alpha-D-galactosyl-(1->4)-N-acetyl-beta-D-mannosaminuronosyl-(1->4)-N-acetyl-alpha-D-glucosaminyl-diphospho-ditrans,octacis-undecaprenol + dTDP (R10303)
- beta-L-Arabinofuranosyl-(1->2)-beta-L-arabinofuranose + H2O <=> 2 beta-L-Arabinofuranose (R10346)
- UDP-kanosamine + 2'-Deamino-2'-hydroxyneamine <=> UDP + Kanamycin A (R10424)
- UDP-kanosamine + Neamine <=> UDP + Kanamycin B (R10425)
- UDP-kanosamine + Paromamine <=> UDP + Kanamycin C (R10426)
- UDP-kanosamine + 2'-Deamino-2'-hydroxyparomamine <=> UDP + Kanamycin X (R10427)
- UDP-alpha-D-galactose + N-Acetyl-D-glucosaminyldiphosphoundecaprenol <=> UDP + beta-D-Gal-(1->3)-alpha-D-GlcNAc-diphospho-ditrans,octacis-undecaprenol (R10432)
- UDP-alpha-D-galactose + N-Acetyl-D-glucosaminyldiphosphoundecaprenol <=> UDP + beta-D-Gal-(1->4)-alpha-D-GlcNAc-diphospho-ditrans,octacis-undecaprenol (R10433)
- UDP-glucose + N-Acetyl-D-glucosaminyldiphosphoundecaprenol <=> UDP + beta-D-Glc-(1->3)-alpha-D-GlcNAc-diphospho-ditrans,octacis-undecaprenol (R10434)
- UDP-N-acetyl-D-galactosamine + N-Acetyl-alpha-D-galactosaminyl-diphospho-ditrans,octacis-undecaprenol <=> UDP + alpha-D-GalNAc-(1->3)-alpha-D-GalNAc-diphospho-ditrans,octacis-undecaprenol (R10435)
- UDP-alpha-D-galactose + alpha-D-GalNAc-(1->3)-alpha-D-GalNAc-diphospho-ditrans,octacis-undecaprenol <=> UDP + beta-D-Gal-(1->3)-alpha-D-GalNAc-(1->3)-alpha-D-GalNAc-diphospho-ditrans,octacis-undecaprenol (R10436)
- GDP-L-fucose + beta-D-Gal-(1->3)-alpha-D-GalNAc-(1->3)-alpha-D-GalNAc-diphospho-ditrans,octacis-undecaprenol <=> GDP + alpha-L-Fuc-(1->2)-beta-D-Gal-(1->3)-alpha-D-GalNAc-(1->3)-alpha-D-GalNAc-diphospho-ditrans,octacis-undecaprenol (R10439)
- UDP-alpha-D-galactose + alpha-L-Fuc-(1->2)-beta-D-Gal-(1->3)-alpha-D-GalNAc-(1->3)-alpha-D-GalNAc-diphospho-ditrans,octacis-undecaprenol <=> UDP + alpha-D-Gal-(1->3)-(alpha-L-Fuc-(1->2))-beta-D-Gal-(1->3)-alpha-D-GalNAc-(1->3)-alpha-D-GalNAc-diphospho-ditrans,octacis-undecaprenol (R10440)
- NDP-glucose + D-Glucose <=> alpha,alpha-Trehalose + NDP (R10525)
- 4-O-(beta-L-Arabinofuranosyl-(1->2)-beta-L-arabinofuranosyl-(1->2)-beta-L-arabinofuranosyl)-(2S,4S)-4-hydroxyproline + H2O <=> 4-O-(beta-L-Arabinofuranosyl)-(2S,4S)-4-hydroxyproline + beta-L-Arabinofuranosyl-(1->2)-beta-L-arabinofuranose (R10579)
- Dioscin + 3 H2O <=> D-Glucose + 2 L-Rhamnose + Diosgenin (R10581)
- Dioscin + 2 H2O <=> 2 L-Rhamnose + Diosgenin 3-O-beta-D-glucopyranoside (R10582)
- dTDP-L-epivancosamine + Desvancosaminyl-vancomycin <=> dTDP + Chloroorienticin B (R10595)
- UDP-N-acetyl-alpha-D-glucosamine + 3-O-(alpha-D-Mannosyl)-L-threonyl-[protein] <=> UDP + 3-O-[N-Acetyl-beta-D-glucosaminyl-(1->4)-alpha-D-mannosyl]-L-threonyl-[protein] (R10596)
- 3-O-[N-Acetyl-beta-D-glucosaminyl-(1->4)-alpha-D-mannosyl]-L-threonyl-[protein] + UDP-N-acetyl-D-galactosamine <=> 3-O-[N-Acetyl-beta-D-galactosaminyl-(1->3)-N-acetyl-beta-D-glucosaminyl-(1->4)-alpha-D-mannosyl]-L-threonyl-[protein] + UDP (R10620)
- 1,4-beta-D-Mannooligosaccharide(n) + (n-2) Orthophosphate <=> Mannobiose + (n-2) D-Mannose 1-phosphate (R10811)
- beta-D-Mannosyl-1,4-N-acetyl-D-glucosamine + Orthophosphate <=> N-Acetyl-D-glucosamine + D-Mannose 1-phosphate (R10829)
- dTDP-L-vancosamine + Desvancosaminyl-vancomycin <=> dTDP + Vancomycin (R10833)
- UDP-glucose + 7-Deoxyloganetate <=> UDP + 7-Deoxyloganate (R10834)
- UDP-glucose + 7-Deoxyloganetin <=> UDP + Deoxyloganin (R10835)
- UDP-alpha-D-galactose + 1,2-Diacyl-3-alpha-D-glucosyl-sn-glycerol <=> UDP + Galactosylglucosyldiacylglycerol (R10865)
- 4-Deoxy-beta-D-gluc-4-enuronosyl-(1,3)-N-acetyl-D-galactosamine 6-sulfate + H2O <=> 5-Dehydro-4-deoxy-D-glucuronate + N-Acetyl-D-galactosamine 6-sulfate (R10867)
- dTDP-D-desosamine + Protomycinolide IV <=> Mycinamicin VIII + dTDP (R10876)
- UDP-2,3-diacetamido-2,3-dideoxy-alpha-D-glucuronate + Archaeal dolichyl N-acetyl-alpha-D-glucosaminyl phosphate <=> UDP + Archaeal dolichyl 3-O-(2,3-diacetamido-2,3-dideoxy-beta-D-glucuronsyl)-N-acetyl-alpha-D-glucosaminyl phosphate (R11224)
- Validoxylamine A + UDP-glucose <=> Validamycin A + UDP (R11241)
- 1-alpha-D-[(1->4)-alpha-D-Glucosyl](n-1)-alpha-D-glucopyranoside + H2O <=> alpha,alpha-Trehalose + Maltodextrin (R11256)
- UDP-glucose + 2'-Deamino-2'-hydroxyneamine <=> UDP + Kanamycin D (R11271)
- UDP-glucose + Neamine <=> UDP + 3''-Deamino-3''-hydroxykanamycin B (R11272)
- UDP-kanosamine + Nebramine <=> UDP + Tobramycin (R11278)
- 5-Phospho-alpha-D-ribose 1-diphosphate + Paromamine <=> Diphosphate + 5''-Phosphoribosylparomamine (R11280)
- UDP-N-acetyl-alpha-D-glucosamine + 5-Ribosylparomamine <=> UDP + 2'''-N-Acetyl-6'''-deamino-6'''-hydroxyparomomycin II (R11282)
- UDP-D-xylose + Paromamine <=> UDP + Gentamicin A2 (R11289)
- UDP-glucose + D-Glucose <=> alpha,alpha-Trehalose + UDP (R11306)
- beta-1,2-Mannobiose + Orthophosphate <=> D-Mannose + D-Mannose 1-phosphate (R11398)
- dTDP-4-hydroxyamino-4,6-dideoxy-alpha-D-glucose + Calicheamicinone <=> dTDP + Calicheamicin T0 (R11417)
- dTDP-4-ethylamino-3-O-methyl-2,4-dideoxy-L-threo-pentopyranose + Calicheamicin PsAg <=> dTDP + Calicheamicin alpha1(I) (R11420)
- dTDP-4-ethylamino-3-O-methyl-2,4-dideoxy-L-threo-pentopyranose + Calicheamicin alpha3(I) <=> dTDP + Calicheamicin gamma(1)I (R11421)
- ADP-glucose + D-Glucose 1-phosphate <=> ADP + alpha-Maltose 1-phosphate (R11530)
- beta-1,2-Mannotriose + H2O <=> beta-1,2-Mannobiose + alpha-D-Mannose (R11544)
- GDP-L-fucose + beta-D-Galactosyl-(1->4)-N-acetyl-beta-D-glucosaminyl-R <=> GDP + alpha-L-Fucosyl-(1->2)-beta-D-galactosyl-(1->4)-N-acetyl-beta-D-glucosaminyl-R (R11601)
- 6-O-Methyldeacetylisoipecoside + H2O <=> D-Glucose + 6-O-Methyl-N-deacetylisoipecoside aglycon (R11682)
- GDP-mannose + 1-Phosphatidyl-D-myo-inositol <=> GDP + 2-O-(alpha-D-Mannosyl)-1-phosphatidyl-1D-myo-inositol (R11702)
- GDP-mannose + 2-O-(6-O-Acyl-alpha-D-mannosyl)-1-phosphatidyl-1D-myo-inositol <=> GDP + 2-O-(6-O-Acyl-alpha-D-mannosyl)-6-O-alpha-D-mannosyl-1-phosphatidyl-1D-myo-inositol (R11704)
- UDP-alpha-D-galactose + N-Acetyl-beta-D-glucosaminide <=> UDP + 1,3-beta-D-Galactosyl-N-acetyl-D-glucosaminyl-R (R11714)
- ADP-glucose + D-Glucose 6-phosphate <=> ADP + alpha,alpha'-Trehalose 6-phosphate (R11783)
- alpha-Isomaltosyl-1,3-isomaltose + H2O <=> 2 Isomaltose (R11790)
- UDP-glucose + Mogrol <=> Mogroside IE + UDP (R11939)
- Oleuropein + H2O <=> Oleuropein aglycone + D-Glucose (R11942)
- UDP-glucuronate + Archaeal dolichyl alpha-D-glucosyl phosphate <=> UDP + Archaeal dolichyl beta-D-glucuronosyl-(1->4)-alpha-D-glucosyl phosphate (R12100)
- DIMBOA-glucoside + H2O <=> DIMBOA + D-Glucose (R12208)
- DIBOA-glucoside + H2O <=> DIBOA + D-Glucose (R12209)
- 2 GDP-mannose + Bis(myo-inositol) 1,3'-phosphate <=> 2 GDP + 2-O-(beta-D-Mannosyl-(1->2)-beta-D-mannosyl)-bis(myo-inositol) 1,3'-phosphate (R12338)
- GDP-mannose + Bis(myo-inositol) 1,3'-phosphate <=> GDP + 2-O-(beta-D-Mannosyl)-bis(myo-inositol) 1,3'-phosphate (R12339)
- GDP-mannose + 2-O-(beta-D-Mannosyl)-bis(myo-inositol) 1,3'-phosphate <=> GDP + 2-O-(beta-D-Mannosyl-(1->2)-beta-D-mannosyl)-bis(myo-inositol) 1,3'-phosphate (R12340)
- UDP-glucose + Protopanaxadiol <=> UDP + (20S)-Ginsenoside Rh2 (R12383)
- UDP-glucose + Ginsenoside C-K <=> UDP + Ginsenoside F2 (R12384)
- UDP-glucose + (20S)-Ginsenoside Rh2 <=> UDP + Ginsenoside Rg3 (R12385)
- UDP-glucose + Ginsenoside F2 <=> UDP + Ginsenoside Rd (R12386)
- UDP-glucose + Ginsenoside F1 <=> UDP + Ginsenoside Rg1 (R12387)
- UDP-glucose + Protopanaxatriol <=> UDP + Ginsenoside Rh1 (R12388)
- UDP-glucose + Oleanolic acid <=> UDP + Oleanolate 3-O-beta-D-glucoside (R12389)
- UDP-N-acetyl-D-galactosamine + Lactosylceramide sulfate <=> UDP + Gangliotriaosylceramide-II3 sulfate (R12962)
- Gangliotriaosylceramide-II3 sulfate + H2O <=> Lactosylceramide sulfate + N-Acetyl-D-galactosamine (R12963)
- 2-alpha-D-Glucosyl-D-glucose + H2O <=> beta-D-Glucose + D-Glucose (R12983)
- Naringin + H2O <=> Naringenin 7-O-beta-D-glucoside + beta-L-Rhamnose (R13064)
- Quillaic acid <=> Quillaic acid 3-O-beta-D-glucuronide (R13151)
- Quillaic acid 3-O-beta-D-glucuronide + UDP-alpha-D-galactose <=> Quillaic acid 3-O-beta-D-galactosyl-1,2-beta-D-glucuronide + UDP (R13152)
- Quillaic acid 3-O-beta-D-galactosyl-1,2-beta-D-glucuronide + UDP-D-xylose <=> Quillaic acid 3-O-beta-D-xylosyl-1,3-(beta-D-galactosyl-1,2)-beta-D-glucuronide + UDP (R13153)
- Quillaic acid 3-O-beta-D-galactosyl-1,2-beta-D-glucuronide + UDP-L-rhamnose <=> Quillaic acid 3-O-alpha-L-rhamnosyl-1,3-(beta-D-galactosyl-1,2)-beta-D-glucuronide + UDP (R13154)
- Quillaic acid 3-O-beta-D-xylosyl-1,3-(beta-D-galactosyl-1,2)-beta-D-glucuronide-28-O-beta-D-fucoside + UDP-L-rhamnose <=> Quillaic acid 3-O-beta-D-xylosyl-1,3-(beta-D-galactosyl-1,2)-beta-D-glucuronide-28-O-alpha-L-rhamnosyl-1,2-beta-D-fucoside + UDP (R13157)
- Quillaic acid 3-O-alpha-L-rhamnosyl-1,3-(beta-D-galactosyl-1,2)-beta-D-glucuronide-28-O-beta-D-fucoside + UDP-L-rhamnose <=> Quillaic acid 3-O-alpha-L-rhamnosyl-1,3-(beta-D-galactosyl-1,2)-beta-D-glucuronide-28-O-alpha-L-rhamnosyl-1,2-beta-D-fucoside + UDP (R13158)
- Quillaic acid 3-O-beta-D-xylosyl-1,3-(beta-D-galactosyl-1,2)-beta-D-glucuronide-28-O-alpha-L-rhamnosyl-1,2-beta-D-fucoside + UDP-D-xylose <=> Quillaic acid 3-O-beta-D-xylosyl-1,3-(beta-D-galactosyl-1,2)-beta-D-glucuronide-28-O-beta-D-xylosyl-1,4-alpha-L-rhamnosyl-1,2-beta-D-fucoside + UDP (R13159)
- Quillaic acid 3-O-alpha-L-rhamnosyl-1,3-(beta-D-galactosyl-1,2)-beta-D-glucuronide-28-O-alpha-L-rhamnosyl-1,2-beta-D-fucoside + UDP-D-xylose <=> Quillaic acid 3-O-alpha-L-rhamnosyl-1,3-(beta-D-galactosyl-1,2)-beta-D-glucuronide-28-O-beta-D-xylosyl-1,4-alpha-L-rhamnosyl-1,2-beta-D-fucoside + UDP (R13160)
- Quillaic acid 3-O-beta-D-xylosyl-1,3-(beta-D-galactosyl-1,2)-beta-D-glucuronide-28-O-beta-D-xylosyl-1,4-alpha-L-rhamnosyl-1,2-beta-D-fucoside + UDP-D-xylose <=> Quillaic acid 3-O-beta-D-xylosyl-1,3-(beta-D-galactosyl-1,2)-beta-D-glucuronide-28-O-beta-D-xylosyl-1,3-beta-D-xylosyl-1,4-alpha-L-rhamnosyl-1,2-beta-D-fucoside + UDP (R13161)
- Quillaic acid 3-O-beta-D-xylosyl-1,3-(beta-D-galactosyl-1,2)-beta-D-glucuronide-28-O-beta-D-xylosyl-1,4-alpha-L-rhamnosyl-1,2-beta-D-fucoside + UDP-apiose <=> Quillaic acid 3-O-beta-D-xylosyl-1,3-(beta-D-galactosyl-1,2)-beta-D-glucuronide-28-O-beta-D-apiosyl-1,3-beta-D-xylosyl-1,4-alpha-L-rhamnosyl-1,2-beta-D-fucoside + UDP (R13162)
- Quillaic acid 3-O-alpha-L-rhamnosyl-1,3-(beta-D-galactosyl-1,2)-beta-D-glucuronide-28-O-beta-D-xylosyl-1,4-alpha-L-rhamnosyl-1,2-beta-D-fucoside + UDP-apiose <=> Quillaic acid 3-O-alpha-L-rhamnosyl-1,3-(beta-D-galactosyl-1,2)-beta-D-glucuronide-28-O-beta-D-apiosyl-1,3-beta-D-xylosyl-1,4-alpha-L-rhamnosyl-1,2-beta-D-fucoside + UDP (R13163)
- Quillaic acid 3-O-alpha-L-rhamnosyl-1,3-(beta-D-galactosyl-1,2)-beta-D-glucuronide-28-O-beta-D-xylosyl-1,4-alpha-L-rhamnosyl-1,2-beta-D-fucoside + UDP-D-xylose <=> Quillaic acid 3-O-alpha-L-rhamnosyl-1,3-(beta-D-galactosyl-1,2)-beta-D-glucuronide-28-O-beta-D-xylosyl-1,3-beta-D-xylosyl-1,4-alpha-L-rhamnosyl-1,2-beta-D-fucoside + UDP (R13164)
- Deacetylipecoside + H2O <=> N-Deacetylipecoside aglycone + D-Glucose (R13253)
- 6-O-Methyl-N-deacetylipecoside + H2O <=> 6-O-Methyl-N-deacetylipecoside aglycone + D-Glucose (R13254)
- UDP-N-acetyl-D-galactosamine + alpha-N-Acetylneuraminyl-(2->3)-beta-D-galactosyl-(1->4)-beta-D-glucosyl-R <=> UDP + N-Acetyl-beta-D-galactosaminyl-(1->4)-[alpha-N-acetylneuraminyl-(2->3)]-beta-D-galactosyl-(1->4)-beta-D-glucosyl-R (R13540)
- Cycloastragenol + UDP-glucose <=> Brachyoside B + UDP (R13804)
- Brachyoside B + UDP-D-xylose <=> Astragaloside IV + UDP (R13805)
- Cycloastragenol + UDP-D-xylose <=> Cycloastragenol-3-O-beta-D-xyloside + UDP (R13806)
- Cycloastragenol-3-O-beta-D-xyloside + UDP-glucose <=> Astragaloside III + UDP (R13807)

[Pathways]
- Pentose and glucuronate interconversions (rn00040)
- Galactose metabolism (rn00052)
- Steroid hormone biosynthesis (rn00140)
- Benzoxazinoid biosynthesis (rn00402)
- Starch and sucrose metabolism (rn00500)
- Amino sugar and nucleotide sugar metabolism (rn00520)
- Streptomycin biosynthesis (rn00521)
- Biosynthesis of 12-, 14- and 16-membered macrolides (rn00522)
- Neomycin, kanamycin and gentamicin biosynthesis (rn00524)
- Acarbose and validamycin biosynthesis (rn00525)
- Peptidoglycan biosynthesis (rn00550)
- Glycerolipid metabolism (rn00561)
- Sphingolipid metabolism (rn00600)
- Indole alkaloid biosynthesis (rn00901)
- Monoterpenoid biosynthesis (rn00902)
- Carotenoid biosynthesis (rn00906)
- Flavonoid biosynthesis (rn00941)
- Anthocyanin biosynthesis (rn00942)
- Flavone and flavonol biosynthesis (rn00944)
- Degradation of flavonoids (rn00946)
- Isoquinoline alkaloid biosynthesis (rn00950)
- Betalain biosynthesis (rn00965)
- Drug metabolism - cytochrome P450 (rn00982)
- Biosynthesis of various plant secondary metabolites (rn00999)
- Biosynthesis of type II polyketide products (rn01057)
- Biosynthesis of enediyne antibiotics (rn01059)
- Metabolic pathways (rn01100)
- Biosynthesis of secondary metabolites (rn01110)
- Microbial metabolism in diverse environments (rn01120)

[Orthologs]
- maltose phosphorylase [EC:2.4.1.8] (K00691)
- trehalose 6-phosphate synthase [EC:2.4.1.15 2.4.1.347] (K00697)
- glucuronosyltransferase [EC:2.4.1.17] (K00699)
- cellobiose phosphorylase [EC:2.4.1.20] (K00702)
- alpha-lactalbumin [EC:2.4.1.22] (K00704)
- 4-alpha-glucanotransferase [EC:2.4.1.25] (K00705)
- (N-Acetylneuraminyl)-galactosylglucosylceramide N-acetylgalactosaminyltransferase [EC:2.4.1.92] (K00725)
- N-acetyllactosaminide beta-1,3-N-acetylglucosaminyltransferase [EC:2.4.1.149] (K00741)
- chondroitin polymerizing factor [EC:2.4.1.175 2.4.1.226] (K00747)
- polygalacturonase [EC:3.2.1.15] (K01184)
- alpha-glucosidase [EC:3.2.1.20] (K01187)
- beta-glucosidase [EC:3.2.1.21] (K01188)
- alpha-galactosidase [EC:3.2.1.22] (K01189)
- beta-galactosidase [EC:3.2.1.23] (K01190)
- alpha,alpha-trehalase [EC:3.2.1.28] (K01194)
- glycogen debranching enzyme [EC:2.4.1.25 3.2.1.33] (K01196)
- beta-N-acetylhexosaminidase [EC:3.2.1.52] (K01207)
- galacturan 1,4-alpha-galacturonidase [EC:3.2.1.67] (K01213)
- 6-phospho-beta-galactosidase [EC:3.2.1.85] (K01220)
- 6-phospho-beta-glucosidase [EC:3.2.1.86] (K01222)
- 6-phospho-beta-glucosidase [EC:3.2.1.86] (K01223)
- trehalose-6-phosphate hydrolase [EC:3.2.1.93] (K01226)
- lactase-phlorizin hydrolase [EC:3.2.1.108 3.2.1.62] (K01229)
- maltose-6'-phosphate glucosidase [EC:3.2.1.122] (K01232)
- maltooligosyltrehalose trehalohydrolase [EC:3.2.1.141] (K01236)
- pectate lyase [EC:4.2.2.2] (K01728)
- pectate disaccharide-lyase [EC:4.2.2.9] (K01731)
- UDP-N-acetylglucosamine--N-acetylmuramyl-(pentapeptide) pyrophosphoryl-undecaprenol N-acetylglucosamine transferase [EC:2.4.1.227] (K02563)
- chondroitin polymerizing factor 2 [EC:2.4.1.226] (K03419)
- dTDP-dihydrostreptose-streptidine-6-phosphate dihydrostreptosyltransferase [EC:2.4.2.27] (K04341)
- alpha,alpha-trehalose phosphorylase [EC:2.4.1.64] (K05342)
- beta-glucosidase [EC:3.2.1.21] (K05349)
- beta-glucosidase [EC:3.2.1.21] (K05350)
- penicillin-binding protein A (K05364)
- penicillin-binding protein 1B [EC:2.4.99.28 3.4.16.4] (K05365)
- N-acetylglucosaminyldiphosphoundecaprenol N-acetyl-beta-D-mannosaminyltransferase [EC:2.4.1.187] (K05946)
- triphosphoribosyl-dephospho-CoA synthase [EC:2.4.2.52] (K05966)
- alpha-L-rhamnosidase [EC:3.2.1.40] (K05989)
- stachyose synthetase [EC:2.4.1.67] (K06611)
- raffinose synthase [EC:2.4.1.82] (K06617)
- alpha-galactosidase [EC:3.2.1.22] (K07406)
- alpha-galactosidase [EC:3.2.1.22] (K07407)
- beta-1,4-galactosyltransferase 6 [EC:2.4.1.274] (K07553)
- beta-1,4-galactosyltransferase 1 [EC:2.4.1.22 2.4.1.90 2.4.1.38 2.4.1.-] (K07966)
- beta-1,4-galactosyltransferase 2 [EC:2.4.1.22 2.4.1.90 2.4.1.38 2.4.1.-] (K07967)
- beta-1,3-N-acetylglucosaminyltransferase 3 [EC:2.4.1.146 2.4.1.149] (K07970)
- beta-1,3-N-acetylglucosaminyltransferase 4 [EC:2.4.1.149] (K07971)
- phosphatidyl-myo-inositol alpha-mannosyltransferase [EC:2.4.1.345] (K08256)
- beta-1,3-N-acetylgalactosaminyltransferase 2 [EC:2.4.1.313] (K09654)
- beta-1,4-galactosyltransferase 5 [EC:2.4.1.274 2.4.1.-] (K09905)
- maltase-glucoamylase [EC:3.2.1.20 3.2.1.3] (K12047)
- evolved beta-galactosidase subunit alpha [EC:3.2.1.23] (K12111)
- evolved beta-galactosidase subunit beta (K12112)
- beta-galactosidase [EC:3.2.1.23] (K12309)
- lysosomal alpha-glucosidase [EC:3.2.1.20] (K12316)
- neutral alpha-glucosidase C [EC:3.2.1.20] (K12317)
- hexosaminidase [EC:3.2.1.52] (K12373)
- dTDP-N-acetylfucosamine:lipid II N-acetylfucosaminyltransferase [EC:2.4.1.325] (K12582)
- strictosidine beta-D-glucosidase [EC:3.2.1.105] (K12693)
- raucaffricine beta-D-glucosidase / vomilenine glucosyltransferase [EC:3.2.1.125 2.4.1.219] (K12695)
- anthocyanidin 3-O-glucoside 2''-O-glucosyltransferase [EC:2.4.1.297] (K12933)
- cyanidin-3-O-glucoside 2''-O-glucuronosyltransferase [EC:2.4.1.254] (K12937)
- trehalose synthase [EC:2.4.1.245] (K13057)
- flavanone 7-O-glucoside 2''-O-beta-L-rhamnosyltransferase [EC:2.4.1.236] (K13080)
- UDP-glucosyltransferase BX8/BX9 [EC:2.4.1.202] (K13227)
- chondroitin sulfate synthase [EC:2.4.1.175 2.4.1.226] (K13499)
- chondroitin synthase [EC:2.4.1.175 2.4.1.226] (K13500)
- 2-deoxystreptamine N-acetyl-D-glucosaminyltransferase / 2-deoxystreptamine glucosyltransferase [EC:2.4.1.283 2.4.1.284] (K13550)
- neamine phosphoribosyltransferase [EC:2.4.2.49] (K13554)
- UDP-N-acetyl-D-glucosamine:ribostamycin N-acetyl-D-glucosaminyltransferase [EC:2.4.1.285] (K13556)
- lysyl hydroxylase/galactosyltransferase/glucosyltransferase [EC:1.14.11.4 2.4.1.50 2.4.1.66] (K13646)
- alpha-1,3-mannosyltransferase [EC:2.4.1.252] (K13657)
- beta-1,4-mannosyltransferase [EC:2.4.1.251] (K13658)
- 2-beta-glucuronyltransferase [EC:2.4.1.264] (K13659)
- phosphatidyl-myo-inositol dimannoside synthase [EC:2.4.1.346] (K13668)
- 1,2-diacylglycerol-3-alpha-glucose alpha-1,2-glucosyltransferase [EC:2.4.1.208] (K13677)
- 1,2-diacylglycerol-3-alpha-glucose alpha-1,2-galactosyltransferase [EC:2.4.1.-] (K13678)
- holo-ACP synthase / triphosphoribosyl-dephospho-CoA synthase [EC:2.7.7.61 2.4.2.52] (K13927)
- triphosphoribosyl-dephospho-CoA synthase [EC:2.4.2.52] (K13930)
- erythronolide mycarosyltransferase [EC:2.4.1.328] (K14367)
- 3-alpha-mycarosylerythronolide B desosaminyl transferase [EC:2.4.1.278] (K14368)
- dTDP-L-oleandrosyltransferase [EC:2.4.1.-] (K14375)
- exo-1,4-beta-D-glucosaminidase [EC:3.2.1.165] (K15855)
- N,N'-diacetylbacillosaminyl-diphospho-undecaprenol alpha-1,3-N-acetylgalactosaminyltransferase [EC:2.4.1.290] (K15914)
- D-olivosyltransferase (K15934)
- L-rhodinosyltransferase (K15935)
- glycosyltransferase (K15938)
- glycosyltransferase [EC:2.4.1.-] (K15939)
- aklavinone 7-alpha-L-rhodosaminyltransferase [EC:2.4.1.326] (K15946)
- aklavinone 7-alpha-L-rhodosaminyltransferase auxiliary protein (K15947)
- aclacinomycin-T 2-deoxy-L-fucose transferase [EC:2.4.1.327] (K15948)
- glycosyltransferase [EC:2.4.1.-] (K15951)
- glycosyltransferase auxiliary protein (K15952)
- glycosyltransferase [EC:2.4.1.-] (K15960)
- glycosyltransferase [EC:2.4.1.-] (K15961)
- D-mycarose 3-C-methyltransferase (K15962)
- glycosyltransferase [EC:2.4.1.-] (K15965)
- tylactone mycaminosyltransferase [EC:2.4.1.316] (K15989)
- tylactone mycaminosyltransferase auxiliary protein (K15990)
- demethyllactenocin mycarosyltransferase [EC:2.4.1.318] (K15994)
- 3-alpha-mycarosylerythronolide B desosaminyl transferase auxiliary protein (K15997)
- narbonolide/10-deoxymethynolide desosaminyltransferase [EC:2.4.1.277] (K16004)
- narbonolide/10-deoxymethynolide desosaminyltransferase auxiliary protein (K16005)
- glycosyltransferase OleGII (K16009)
- desosaminyltransferase OleGI (K16010)
- trehalose 6-phosphate synthase/phosphatase [EC:2.4.1.15 3.1.3.12] (K16055)
- alpha-maltose-1-phosphate synthase [EC:2.4.1.342] (K16148)
- 4-O-beta-D-mannosyl-D-glucose phosphorylase [EC:2.4.1.281] (K16212)
- chloroorienticin B synthase [EC:2.4.1.311] (K16440)
- desvancosaminyl-vancomycin vancosaminetransferase [EC:2.4.1.322] (K16443)
- N-acetylglucosaminyl-diphospho-decaprenol L-rhamnosyltransferase [EC:2.4.1.289] (K16870)
- anthocyanidin 3-O-glucoside 2'''-O-xylosyltransferase [EC:2.4.2.51] (K17193)
- protein O-mannose beta-1,4-N-acetylglucosaminyltransferase [EC:2.4.1.312] (K18207)
- unsaturated chondroitin disaccharide hydrolase [EC:3.2.1.180] (K18581)
- N,N'-diacetylchitobiose phosphorylase [EC:2.4.1.280] (K18675)
- nigerose phosphorylase [EC:2.4.1.279] (K18783)
- beta-1,4-mannooligosaccharide/beta-1,4-mannosyl-N-acetylglucosamine phosphorylase [EC:2.4.1.319 2.4.1.320] (K18785)
- inositol 3-alpha-galactosyltransferase [EC:2.4.1.123] (K18819)
- pectate lyase C [EC:4.2.2.2 4.2.2.10] (K19551)
- validoxylamine A glucosyltransferase [EC:2.4.1.338] (K20438)
- 2'-deamino-2'-hydroxyneamine 1-alpha-D-kanosaminyltransferase [EC:2.4.1.301] (K20573)
- glycosyltransferase [EC:2.4.1.-] (K20578)
- phosphoribosyltransferase [EC:2.4.2.-] (K20580)
- N-acetylglucosaminyltransferase [EC:2.4.1.-] (K20582)
- paromamine D-xylosyltransferase [EC:2.4.2.-] (K20589)
- beta-1,2-mannobiose phosphorylase / 1,2-beta-oligomannan phosphorylase [EC:2.4.1.339 2.4.1.340] (K20885)
- beta-1,2-mannosidase [EC:3.2.1.197] (K21065)
- calicheamicinone 4-hydroxyamino-4,6-dideoxy-alpha-D-glucosyltransferase [EC:2.4.1.-] (K21259)
- calicheamicin aminopentosyltransferase [EC:2.4.2.-] (K21262)
- 7-deoxyloganetic acid glucosyltransferase [EC:2.4.1.323] (K21373)
- 7-deoxyloganetin glucosyltransferase [EC:2.4.1.324] (K21374)
- ipecoside beta-D-glucosidase [EC:3.2.1.220] (K22092)
- 1,3-alpha-isomaltosidase [EC:3.2.1.204] (K22307)
- oleuropein beta-glucosidase [EC:3.2.1.206] (K22425)
- mogroside IE synthase [EC:2.4.1.350] (K22426)
- 4-alpha-glucanotransferase [EC:2.4.1.25] (K22451)
- pectate lyase [EC:4.2.2.2] (K22539)
- flavonol-3-O-glucoside/galactoside glucosyltransferase [EC:2.4.1.239 2.4.1.-] (K22794)
- galacturan 1,4-alpha-galacturonidase [EC:3.2.1.67] (K22933)
- alpha,alpha-trehalase [EC:3.2.1.28] (K22934)
- pectate disaccharide-lyase [EC:4.2.2.9] (K22994)
- GDP-mannose:di-myo-inositol-1,3'-phosphate beta-1,2-mannosyltransferase [EC:2.4.1.361] (K23395)
- protopanaxadiol-type ginsenoside 3-O-glucosyltransferase [EC:2.4.1.364] (K23521)
- protopanaxadiol-type ginsenoside-3-O-glucoside 2''-O-glucosyltransferase [EC:2.4.1.365] (K23522)
- ginsenoside F1 6-O-glucosyltransferase [EC:2.4.1.366] (K23523)
- ginsenoside 6-O-glucosyltransferase [EC:2.4.1.367] (K23524)
- oleanolate 3-O-glucosyltransferase [EC:2.4.1.368] (K23525)
- protomycinolide IV desosaminyltransferase [EC:2.4.1.-] (K24529)
- amaranthin synthetase [EC:2.4.1.-] (K26038)
- D-olivosyltransferase (K26056)
- quillaic acid 3-O-glucuronosyltransferase (K26483)
- quillaic acid 3-O-GlcA beta-1,2-galactosyltransferase [EC:2.4.1.-] (K26484)
- quillaic acid 3-O-Gal-1,2-GlcA beta-1,3-xylosyltransferase [EC:2.4.2.-] (K26485)
- quillaic acid 3-O-Gal-1,2-GlcA alpha-1,3-rhamnosyltransferase [EC:2.4.1.-] (K26486)
- quillaic acid 3-O-Xyl/L-Rha-1,3-(Gal-1,2)-GlcA-28-O-Fuc alpha-1,2-rhamnosyltransferase [EC:2.4.1.-] (K26489)
- quillaic acid 3-O-Xyl/L-Rha-1,3-(Gal-1,2)-GlcA-28-O-L-Rha-1,2-Fuc beta-1,4-xylosyltransferase [EC:2.4.2.-] (K26490)
- quillaic acid 3-O-Xyl/L-Rha-1,3-(Gal-1,2)-GlcA-28-O-Xyl-1,4-L-Rha-1,2-Fuc beta-1,3-apiosyltransferase [EC:2.4.2.-] (K26491)
- quillaic acid 3-O-Xyl/L-Rha-1,3-(Gal-1,2)-GlcA-28-O-Xyl-1,4-L-Rha-1,2-Fuc beta-1,3-xylosyltransferase [EC:2.4.2.-] (K26492)
- alpha,alpha-trehalase [EC:3.2.1.28] (K28899)
- cycloastragenol 6-O-glucosyltransferase [EC:2.4.1.-] (K29321)
- cycloastragenol 3-O-xylosyltransferase [EC:2.4.2.-] (K29322)
- cycloastragenol 2'-O-glucosyltransferase [EC:2.4.1.-] (K29323)
